MNXR205786: reaction in the MetaNetX namespace

Reaction: H(+) (MNXM1) + (3S,5R)-1-pyrroline-3-hydroxy-5-carboxylic acid (MNXM31144) + NADPH (MNXM738702) = NADP(+) (MNXM5) + trans-4-hydroxy-L-proline (MNXM736064)
Mass and charge balanced.
Compounds:
- H(+) (MNXM1; mnx:PROTON), H, charge 1, SMILES [H+]
- (3S,5R)-1-pyrroline-3-hydroxy-5-carboxylic acid (MNXM31144; chebi:37005), C5H7NO3, charge 0, SMILES O=C(O)[C@H]1C[C@H](O)C=N1
- NADPH (MNXM738702; chebi:57783), C21H26N7O17P3, charge -4, SMILES NC(=O)C1=CN([C@@H]2O[C@H](COP(=O)([O-])OP(=O)([O-])OC[C@H]3O[C@@H](N4C=NC5=C4N=CN=C5N)[C@H](OP(=O)([O-])[O-])[C@@H]3O)[C@@H](O)[C@H]2O)C=CC1
- NADP(+) (MNXM5; chebi:58349), C21H25N7O17P3, charge -3, SMILES NC(=O)C1=CC=C[N+]([C@@H]2O[C@H](COP(=O)([O-])OP(=O)([O-])OC[C@H]3O[C@@H](N4C=NC5=C4N=CN=C5N)[C@H](OP(=O)([O-])[O-])[C@@H]3O)[C@@H](O)[C@H]2O)=C1
- trans-4-hydroxy-L-proline (MNXM736064; chebi:58375), C5H9NO3, charge 0, SMILES O=C([O-])[C@@H]1C[C@@H](O)C[NH2+]1

The same reaction in each source database:
- VMH HPROyr: Nicotinamide adenine dinucleotide phosphate - reduced + 2 h + L-1-Pyrroline-3-hydroxy-5-carboxylate => Nicotinamide adenine dinucleotide phosphate + trans-4-hydroxy-L-proline
- VMH r0617: Nicotinamide adenine dinucleotide phosphate + trans-4-hydroxy-L-proline => 2 h + Nicotinamide adenine dinucleotide phosphate - reduced + L-1-Pyrroline-3-hydroxy-5-carboxylate
- VMH r0618: Nicotinamide adenine dinucleotide phosphate + trans-4-hydroxy-L-proline => 2 h + Nicotinamide adenine dinucleotide phosphate - reduced + L-1-Pyrroline-3-hydroxy-5-carboxylate
